EPHA10: innate immunity interactions
Curated in InnateDB. Organism: Homo sapiens.

- CREB1 interacts with EPHA10 (physical association; EPHA10 dna). chromatin immunoprecipitation array, lymphocyte, chronic myeloid leukemia cell line, PMID 18160048